IL10 family to Jak-STAT signaling pathway
KEGG network element N00415, Homo sapiens
Type: Reference

Definition:
(IL10,IL19,IL20,IL22,IL24,IL26) -> ((IL10RB+(IL10RA,IL20RA,IL22RA1)) -> (JAK1+TYK2) -> STAT3

Steps:
1) (IL10,IL19,IL20,IL22,IL24,IL26) activates ((IL10RB+(IL10RA,IL20RA,IL22RA1)) ((IL10RB+(IL10RA, IL20RA, IL22RA1)).
2) ((IL10RB+(IL10RA,IL20RA,IL22RA1)) activates (JAK1+TYK2).
3) (JAK1+TYK2) activates STAT3.

Genes:
* IL10; interleukin 10 (GeneID 3586)
* IL19; interleukin 19 (GeneID 29949)
* IL20; interleukin 20 (GeneID 50604)
* IL22; interleukin 22 (GeneID 50616)
* IL24; interleukin 24 (GeneID 11009)
* IL26; interleukin 26 (GeneID 55801)
* IL10RB; interleukin 10 receptor subunit beta (GeneID 3588)
* IL10RA; interleukin 10 receptor subunit alpha (GeneID 3587)
* IL20RA; interleukin 20 receptor subunit alpha (GeneID 53832)
* IL22RA1; interleukin 22 receptor subunit alpha 1 (GeneID 58985)
* JAK1; Janus kinase 1 (GeneID 3716)
* TYK2; tyrosine kinase 2 (GeneID 7297)
* STAT3; signal transducer and activator of transcription 3 (GeneID 6774)

Network maps:
* JAK-STAT signaling (nt06518)
* Human cytomegalovirus (HCMV) (nt06167)

Pathways:
* JAK-STAT signaling pathway (hsa04630)

References:
* Shi J et al. Anti-fibrotic actions of interleukin-10 against hypertrophic scarring by activation of PI3K/AKT and STAT3 signaling pathways in scar-forming fibroblasts. PLoS One 9:e98228 (2014) doi:10.1371/journal.pone.0098228
* Zhu YP et al. Adenosine 5'-monophosphate-activated protein kinase regulates IL-10-mediated anti-inflammatory signaling pathways in macrophages. J Immunol 194:584-94 (2015) doi:10.4049/jimmunol.1401024
